p53 signal pathway and cell cycle pathway regulated by CDK1 and CCNA2 in pancreatic adenocarcinoma (PAAD)
Expression patterns and prognostic values of the cyclin-dependent kinase 1 and cyclin A2 gene cluster in pancreatic adenocarcinoma. Peng Jiang, et al. J Int Med Res. 2020 Dec;48(12):0300060520930113. PMC7727076, F6

p53 signal pathway and cell cycle pathway regulated by CDK1 and CCNA2 in pancreatic adenocarcinoma (PAAD). p53 signal pathway (a) and cell cycle pathway (b) regulated by the CDK1 and CCNA2 gene cluster in PAAD.

Automatic matches of the figure's words to Homo sapiens gene names (unchecked): CDK4, CDK2, CDR2, ATM, ATR, FER, BID, CASP9, CASP3, MDM2, PERP, AIFM2, TSC2, PTEN, SIAH1, COP1, WAPL, SKP2, BUB3, PCNA, MYT1, CA14, DBF4
